sesamin biosynthesis (MetaCyc pathway; reactions matched in BKMS-react)

- laccase (EC 1.10.3.2) [Arabidopsis thaliana LAC10, LAC11, LAC12, LAC13, LAC14, TT10, LAC16, LAC17, LAC1, LAC2, LAC3, IRX12; Bacillus subtilis subsp. subtilis str. 168 cotA]: coniferyl alcohol + dioxygen = coniferyl alcohol radical + H2O
   note: natural substrates
   ids: MetaCyc RXN-17351
- peroxidase (EC 1.11.1.7) [Homo sapiens EPX, LPO; Mus musculus Epx, Lpo; Arabidopsis thaliana PER10, PER11, PER12, PER13, PER14, PER15, PER16, PER17, PER18, PER19, PER1, PER20]: coniferyl alcohol + hydrogen peroxide = coniferyl alcohol radical + H2O
   note: natural substrates
   ids: MetaCyc RXN-17352
- (+)-piperitol/(+)-sesamin synthase (EC 1.14.19.74): (+)-pinoresinol + reduced [NADPH-hemoprotein reductase] + dioxygen = (+)-piperitol + oxidized [NADPH-hemoprotein reductase] + H2O
   note: natural substrates, generic, protein
   ids: MetaCyc RXN-8695
- (+)-piperitol/(+)-sesamin synthase (EC 1.14.19.74): (+)-piperitol + reduced [NADPH-hemoprotein reductase] + dioxygen = (+)-sesamin + oxidized [NADPH-hemoprotein reductase] + H2O
   note: natural substrates, generic, protein
   ids: MetaCyc RXN-8696
-  (EC 1.13.12): (+)-piperitol + dioxygen = (+)-sesamolinol
   note: natural substrates
   ids: MetaCyc RXN-8703
-  (EC 1): (+)-sesamolinol + dioxygen = (+)-sesamolin + H2O
   note: natural substrates
   ids: MetaCyc RXN-8704
-  (EC 1): (+)-sesamin + dioxygen = (+)-sesamolin
   note: natural substrates
   ids: MetaCyc RXN-8705
- no enzyme assigned: coniferyl alcohol radical = (+)-pinoresinol
   note: natural substrates
   ids: MetaCyc RXN-8677
Gene names in square brackets are Swiss-Prot proteins with that EC number.